Reactions and enzymes of one metabolic pathway
1. 1,3,7-trimethylxanthine + O2 + NADPH + H+ = 1,3-dimethylxanthine + formaldehyde + NADP+ + H2O
   enzyme:  (EC 1.13.12);  (EC 1.14.13); 7-methylxanthine demethylase (EC 1.14.13.128)
   note: caffeine demethylase; natural substrates
   ids: KEGG R07972; MetaCyc RXN-22517; BRENDA BS417831
2. Caffeine + NADH + H+ + Oxygen <=> Theophylline + NAD+ + Formaldehyde + H2O
   enzyme:  (EC 1.14.13);  (EC 1.13.12)
   note: caffeine demethylase; natural substrates
   ids: KEGG R07971; MetaCyc RXN-22517_WOP
3. theophylline + O2 + NADPH + H+ = 3-methylxanthine + NADP+ + H2O + formaldehyde
   enzyme: methylxanthine N1-demethylase (EC 1.14.13.178)
   note: natural substrates
   ids: KEGG R07974; MetaCyc RXN-13108; BRENDA BR50578
4. theophylline + O2 + NADH + H+ = 3-methylxanthine + NAD+ + H2O + formaldehyde
   enzyme: 7-methylxanthine demethylase (EC 1.14.13.128); methylxanthine N1-demethylase (EC 1.14.13.178)
   note: natural substrates
   ids: KEGG R07973; MetaCyc RXN-13108_WOP; BRENDA BR50578_WOP
5. 3-methylxanthine + O2 + NADPH + H+ = xanthine + NADP+ + H2O + formaldehyde
   enzyme: methylxanthine N3-demethylase (EC 1.14.13.179)
   note: heteroxanthine demethylase; natural substrates
   ids: KEGG R07968; MetaCyc RXN-13109; BRENDA BR50581
6. 3-methylxanthine + O2 + NADH + H+ = xanthine + NAD+ + H2O + formaldehyde
   enzyme: 7-methylxanthine demethylase (EC 1.14.13.128); methylxanthine N3-demethylase (EC 1.14.13.179)
   note: natural substrates
   ids: KEGG R07967; MetaCyc RXN-13109_WOP; BRENDA BR50581_WOP
Gene names in square brackets are Swiss-Prot proteins with that EC number.

Pathway: caffeine degradation I (main, plants) (MetaCyc pathway; reactions matched in BKMS-react)